gja8b (ZFIN:ZDB-GENE-010607-3)
GO-CAM causal activity model. Organism: Danio rerio.

Annotated activities:
- gja8b has gap junction hemi-channel activity [direct assay: PMID 11376491]
Other statements:
- gja8b (located in plasma membrane) [sequence similarity: PMID 11376491]
- gja8b (part of connexin complex) [curator inference: PMID 11376491]